a ganglioside GD1b + H2O = a ganglioside GM1 + N-acetylneuraminate
Rhea reaction RHEA:47876

Left side:
- a ganglioside GD1b [β-D-galactosyl-(1→3)-N-acetyl-β-D-galactosaminyl-(1→4)-[α-N-acetylneuraminosyl-(2→8)-α-N-acetylneuraminosyl-(2→3)]-β-D-galactosyl-(1→4)-β-D-glucosyl-(1↔1')-ceramide(2−)]: CHEBI:82939; formula C52H82N4O39R2, charge -2; SMILES *C(=O)N[C@@H](CO[C@@H]1O[C@H](CO)[C@@H](O[C@@H]2O[C@H](CO)[C@H](O[C@@H]3O[C@H](CO)[C@H](O)[C@H](O[C@@H]4O[C@H](CO)[C@H](O)[C@H](O)[C@H]4O)[C@H]3NC(C)=O)[C@H](O[C@]3(C(=O)[O-])C[C@H](O)[C@@H](NC(C)=O)[C@H]([C@H](O)[C@@H](CO)O[C@]4(C(=O)[O-])C[C@H](O)[C@@H](NC(C)=O)[C@H]([C@H](O)[C@H](O)CO)O4)O3)[C@H]2O)[C@H](O)[C@H]1O)[C@@H](*)O
- H2O [water]: CHEBI:15377; formula H2O, charge 0; SMILES O
Right side:
- a ganglioside GM1 [α-N-acetylneuraminosyl-(2→3)-[β-D-galactosyl-(1→3)-N-acetyl-β-D-galactosaminyl-(1→4)]-β-D-galactosyl-(1→4)-β-D-glucosyl-(1↔1')-ceramide(1−)]: CHEBI:82639; formula C41H66N3O31R2, charge -1; SMILES *C(=O)N[C@@H](CO[C@@H]1O[C@H](CO)[C@@H](O[C@@H]2O[C@H](CO)[C@H](O[C@@H]3O[C@H](CO)[C@H](O)[C@H](O[C@@H]4O[C@H](CO)[C@H](O)[C@H](O)[C@H]4O)[C@H]3NC(C)=O)[C@H](O[C@]3(C(=O)[O-])C[C@H](O)[C@@H](NC(C)=O)[C@H]([C@H](O)[C@H](O)CO)O3)[C@H]2O)[C@H](O)[C@H]1O)[C@@H](*)O
- N-acetylneuraminate: CHEBI:35418; formula C11H18NO9, charge -1; SMILES CC(=O)N[C@H]1[C@H]([C@H](O)[C@H](O)CO)OC(O)(C(=O)[O-])C[C@@H]1O
Reaction SMILES (left to right): *C(=O)N[C@@H](CO[C@@H]1O[C@H](CO)[C@@H](O[C@@H]2O[C@H](CO)[C@H](O[C@@H]3O[C@H](CO)[C@H](O)[C@H](O[C@@H]4O[C@H](CO)[C@H](O)[C@H](O)[C@H]4O)[C@H]3NC(C)=O)[C@H](O[C@]3(C(=O)[O-])C[C@H](O)[C@@H](NC(C)=O)[C@]([H])([C@H](O)[C@@H](CO)O[C@]4(C(=O)[O-])C[C@H](O)[C@@H](NC(C)=O)[C@]([H])([C@H](O)[C@H](O)CO)O4)O3)[C@H]2O)[C@H](O)[C@H]1O)[C@@H](*)O.[H]O[H]>>*C(=O)N[C@@H](CO[C@@H]1O[C@H](CO)[C@@H](O[C@@H]2O[C@H](CO)[C@H](O[C@@H]3O[C@H](CO)[C@H](O)[C@H](O[C@@H]4O[C@H](CO)[C@H](O)[C@H](O)[C@H]4O)[C@H]3NC(C)=O)[C@H](O[C@]3(C(=O)[O-])C[C@H](O)[C@@H](NC(C)=O)[C@]([H])([C@H](O)[C@H](O)CO)O3)[C@H]2O)[C@H](O)[C@H]1O)[C@@H](*)O.[H][C@@]1([C@H](O)[C@H](O)CO)OC(O)(C(=O)[O-])C[C@H](O)[C@H]1NC(C)=O
Status: approved, chemically balanced.
General form of 1 reaction(s):
- a ganglioside GD1b (d18:1(4E)) + H2O = a ganglioside GM1 (d18:1(4E)) + N-acetylneuraminate (RHEA:48064)

Enzymes curated in Swiss-Prot (7 proteins, 4 organisms):
- Bos taurus (Bovine): NEU3, Sialidase-3 (O97859; physiological direction left-to-right; experimental; PMID:9988745)
- Homo sapiens (Human): NEU3, Sialidase-3 (Q9UQ49; physiological direction left-to-right; experimental; PMID:10405317); NEU2, Sialidase-2 (Q9Y3R4; physiological direction left-to-right; experimental; PMID:14613940)
- Mus musculus (Mouse): Neu2, Sialidase-2 (Q9JMH3; physiological direction left-to-right; by similarity); Neu3, Sialidase-3 (Q9JMH7; physiological direction left-to-right; by similarity)
- Rattus norvegicus (Rat): Neu2, Sialidase-2 (Q64627; physiological direction left-to-right; by similarity); Neu3, Sialidase-3 (Q99PW5; physiological direction left-to-right; by similarity)

Literature: PMID:8724144, PMID:10405317, PMID:9562623, PMID:14613940
